Pathway figure: Metabolic pathway and common metabolites of EGCG
Paper: Interactions of tea catechins with intestinal microbiota and their implication for human health. Tongtong Guo, et al. Food Sci Biotechnol. 2019 Dec;28(6):1617-1625. PMC6859143, F3

Caption: The metabolic pathway and common metabolites of EGCG
